Curated chemical-gene interactions, Comparative Toxicogenomics Database
Organism: Mus musculus

Interactions in context:
- A gene affects the chemical synthesis of the compound (PMID 8125260)
- the compound inhibits the reaction [Diethylnitrosamine results in increased expression of CASP3 protein] (PMID 36113623)
- the compound inhibits the reaction [Diethylnitrosamine results in decreased abundance of CAT protein] (PMID 36113623)
- DCT gene mutant form results in decreased abundance of the compound (PMID 16584806)
- the compound inhibits the reaction [Diethylnitrosamine results in increased abundance of GOT1 protein] (PMID 36113623)
- the compound inhibits the reaction [Diethylnitrosamine results in increased abundance of GPT protein] (PMID 36113623)
- the compound inhibits the reaction [Diethylnitrosamine results in increased expression of IL6 protein] (PMID 36113623)
- MC1R protein results in increased chemical synthesis of the compound (PMID 24975581)
- the compound inhibits the reaction [Diethylnitrosamine results in increased expression of PCNA protein] (PMID 36113623)
- the compound inhibits the reaction [Diethylnitrosamine results in increased expression of TNF protein] (PMID 36113623)

Effects on cell and tissue processes:
- the compound inhibits the reaction [Diethylnitrosamine results in increased positive regulation of necrotic cell death], in Liver (PMID 36113623)

Compound: eumelanin (MeSH C041877)
